hydroxymalonate dehydrogenase
EC 1.1.1.167
Class: Oxidoreductases > Acting on the CH-OH group of donors > With NAD+ or NADP+ as acceptor
Systematic name: hydroxymalonate:NAD+ oxidoreductase

Reaction:
  hydroxymalonate + NAD+ = oxomalonate + NADH + H+

Reactions in KEGG:
  Hydroxymalonate + NAD+ <=> Oxomalonate + NADH + H+ (R02969)

Substrates:
  hydroxymalonate; NAD+

Products:
  oxomalonate; NADH; H+

History:
  EC 1.1.1.167 created 1976

References:
  Jukova NI et al. Biochemistry of Insects, issue 17. In: Moscow: V.I. Lenin State Pedagogical Institute; 1971. p. 56.
